CaMK1D (calcium/calmodulin dependent protein kinase ID)
Homo sapiens, iPTMnet

Substrates (phosphorylation sites) (1):
- CDK9 (cyclin dependent kinase 9): T186 (UniProt); PMID 15965233
